MNXR149103: R05010

Reaction: dolichyl phosphate (MNXM1107957) + (alpha-D-mannosyl)9-beta-D-mannosyldiacetylchitobiosyldiphosphodolichol (MNXM9459) = (alpha-D-Mannosyl)8-beta-D-mannosyl- diacetylchitobiosyldiphosphodolichol (MNXM726489) + dolichyl beta-D-mannosyl phosphate (MNXM733595)
Not balanced or not checked.

The same reaction in each source database:
- ModelSEED rxn06835 (R05010): Dolichyl phosphate D-mannose + (alpha-D-Mannosyl)8-beta-D-mannosyl- diacetylchitobiosyldiphosphodolichol = Dolichyl phosphate + (alpha-D-Mannosyl)9-beta-D-mannosyl- diacetylchitobiosyldiphosphodolichol
